EC 5.4.99.29: 23S rRNA pseudouridine746 synthase (BRENDA)
Reaction: 23S rRNA uridine746 = 23S rRNA pseudouridine746
Class: Isomerases > Intramolecular transferases > Transferring other groups
Synonyms: 23S RNA PSI746 synthase, pseudouridine synthase RluA, RluA

Ramamurthy, V.; Swann, S.; Spedaliere, C.; Mueller, E. Role of cysteine residues in pseudouridine synhases of different families (1999), Biochemistry, 38, 13106-13111.
Organisms: Escherichia coli
Protein: rluA (P0AA37)
pH optimum: 7.5 (assay at)
Temperature optimum: 37 °C (assay at)
Names used: RluA

Hamilton, C.S.; Greco, T.M.; Vizthum, C.A.; Ginter, J.M.; Johnston, M.V.; Mueller, E.G. Mechanistic investigations of the pseudouridine synthase RluA using RNA containing 5-fluorouridine (2006), Biochemistry, 45, 12029-12038.
Organisms: Escherichia coli
Protein: rluA (P0AA37)
Reaction and mechanism: 23S rRNA uridine746 = 23S rRNA pseudouridine746 (mechanistic investigations)
Substrates and products: 23S rRNA uridine746 -> 23S rRNA pseudouridine746 (stem-loop RNAs are good substrates for RluA)
Names used: pseudouridine synthase RluA

Hoang, C.; Chen, J.; Vizthum, C.A.; Kandel, J.M.; Hamilton, C.S.; Mueller, E.G.; Ferre-DAmare, A.R. Crystal structure of pseudouridine synthase RluA: indirect sequence readout through protein-induced RNA structure (2006), Mol. Cell, 24, 535-545.
Organisms: Escherichia coli
Protein: rluA (P0AA37)
Reaction and mechanism: 23S rRNA uridine746 = 23S rRNA pseudouridine746 (RluA recognizes its substrates indirectly by probing RNA loops for their ability to adopt the reorganized fold)
Crystal structure: vapor diffusion method. 2.05 A resolution structure of RluA bound to a substrate RNA comprising the anticodon stem loop of tRNAPhe reveals that enzyme binding induces a dramatic reorganization of the RNA
Names used: RluA (ambiguous)

Spedaliere, C.J.; Hamilton, C.S.; Mueller, E.G. Functional importance of motif I of pseudouridine synthases: mutagenesis of aligned lysine and proline residues (2000), Biochemistry, 39, 9459-9465.
Organisms: Escherichia coli
Protein: rluA (P0AA37)
Thermal stability: 35 °C (Tm-value for mutant enzyme P29L); 38 °C (Tm-value for mutant enzyme P29G is 37.9°C); 45 °C (Tm-value for wild-type enzyme is 44.9°C)

Raychaudhuri, S.; Niu, L.; Conrad, J.; Lane, B.G.; Ofengand, J. Functional effect of deletion and mutation of the Escherichia coli ribosomal RNA and tRNA pseudouridine synthase RluA (1999), J. Biol. Chem., 274, 18880-18886.
Organisms: Escherichia coli
Protein: rluA (P0AA37)
Natural substrates and products: 23S rRNA uridine746 -> 23S rRNA pseudouridine746 (RluA is the sole synthase for formation of pseudouridine746 in 23S rRNA)
Substrates and products: 23S rRNA uridine746 -> 23S rRNA pseudouridine746 (RluA is the sole protein responsible for the in vivo formation of 23S rRNA pseudouridine746)
Function: malfunction (the rluA deletion mutant fails to form either 23S RNA pseudouridine746 or tRNA pseudouridine32. Replacement of rluA in trans on a rescue plasmid restores both pseudouridines. There is no difference in exponential growth rate between wild-type and MG1655(rluA-) either in rich or minimal medium at 24, 37, or 42°C, but when both strains are grown together, a strong selection against the deletion strain is observed)
Variants: D64N (mutation blocks synthesis of pseudouridine746, mutant rluA constructs produces a stable protein); D64T (mutation blocks synthesis of pseudouridine746, mutant rluA constructs produces a stable protein)
Names used: RluA

Wrzesinski, J.; Nurse, K.; Bakin, A.; Lane, B.G.; Ofengand, J. A dual-specificity pseudouridine synthase: an Escherichia coli synthase purified and cloned on the basis of its specificity for psi 746 in 23S RNA is also specific for psi 32 in tRNA(phe) (1995), RNA, 1, 437-448.
Organisms: Escherichia coli
Protein: rluA (P0AA37)
Substrates and products: 23S rRNA uridine746 -> 23S rRNA pseudouridine746 (the enzyme reacts specifically with uridine746 in 23S rRNA. The enzyme is also responsible for the formation of pseudouridine32 in tRNA)
Subunits: x * 24432, calculated from sequence
Molecular weight: 24432 Da (x * 24432, calculated from sequence)
pH optimum: 7.5 (assay at)
Temperature optimum: 37 °C (assay at)
Names used: 23S RNA PSI746 synthase